MNXR150506: geranylgeraniol,[reduced NADPH---hemoprotein reductase]:oxygen oxidoreductase (18-hydroxylating)

Reaction: (2E,6E,10E)-geranylgeraniol (MNXM1101171) + [Reduced NADPH---hemoprotein reductase] (MNXM728239) + O2 (MNXM735438) = plaunotol (MNXM5278) + [Oxidized NADPH---hemoprotein reductase] (MNXM729103) + H2O (WATER)
Not balanced or not checked.
Compounds:
- (2E,6E,10E)-geranylgeraniol (MNXM1101171; chebi:46762), C20H34O, charge 0, SMILES CC(C)=CCC/C(C)=C/CC/C(C)=C/CC/C(C)=C/CO
- [Reduced NADPH---hemoprotein reductase] (MNXM728239; keggC:C03024)
- O2 (MNXM735438; chebi:15379), O2, charge 0, SMILES O=O
- plaunotol (MNXM5278; chebi:32023), C20H34O2, charge 0, SMILES CC(C)=CCC/C(C)=C/CC/C(=C/CC/C(C)=C/CO)CO
- [Oxidized NADPH---hemoprotein reductase] (MNXM729103; keggC:C03161)
- H2O (WATER; mnx:WATER), H2O, charge 0, SMILES [H]O[H]
EC numbers: 1.14.14.146 (geranylgeraniol 18-hydroxylase)

The same reaction in each source database:
- KEGG R09122 (geranylgeraniol,[reduced NADPH---hemoprotein reductase]:oxygen oxidoreductase (18-hydroxylating)): Geranylgeraniol + [Reduced NADPH---hemoprotein reductase] + Oxygen <=> Plaunotol + [Oxidized NADPH---hemoprotein reductase] + H2O
